One subsystem of Scott2024 - Genome-scale metabolic model of Clostridium luticellarii (BioModels MODEL2411260001), a genome-scale metabolic model of Clostridium luticellarii: 3 reactions and 3 genes.
The model assigns no subsystems; reactions are grouped by the KEGG pathway of their KEGG reaction, so a group may be only a fragment of its pathway.

reaction | equation | compartment | EC | gene rule | PMID
Glucose-1-phosphate thymidylyltransferase | DTTP + D-Glucose 1-phosphate + H+ → DTDPglucose + Diphosphate | cytosol | 2.7.7.24 | CLJU_RS02620 [PRR81493.1] | -
DTDP-4-dehydrorhamnose 3,5-epimerase | DTDP-4-dehydro-6-deoxy-D-glucose → DTDP-4-dehydro-6-deoxy-L-mannose | cytosol | 5.1.3.13 | CLJU_RS02745 [PRR81491.1] | -
DTDP-4-dehydrorhamnose reductase | DTDP-4-dehydro-6-deoxy-L-mannose + H+ + NADPH → DTDP-L-rhamnose + NADP+ | cytosol | 1.1.1.133 | CLJU_RS02625 [PRR81492.1] | -

Genes: CLJU_RS02620, CLJU_RS02745, CLJU_RS02625

Subsystem: Polyketide sugar unit biosynthesis